Automatic matches of the figure's words to Homo sapiens gene names (unchecked): VCAM1, ICAM1, TNF, PTX3

Caption: Mechanism of oxidative stress and inflammatory response leading to CHD associated with SLE. In the state of oxidative stress, the dysregulation of peroxide isoprostaglandins, MDA-LDL and antioxidant SOD promote the occurrence of atherosclerosis. In the inflammatory environment, macrophages produce PTX3 when stimulated by LPS, IL-1, and TNF-α. PTX3 co-promotes the occurrence of atherosclerosis with TNF-α/NF-κB. Under the stimulation of LPS and TNF-α, SuPAR can bind to αvβ3 integrins and promote atherosclerosis through NF-κB pathway. When the body is in inflammatory response, the expression of Galectin-3 is increased, which can accelerate the process of atherosclerosis through the NF-κB pathway or the PI3K pathway after binding with CD98. IL-1 = interleukin-1, LPS = lipopolysaccharide, MDA-LDL = malondialdehyde-modified low-density lipoprotein, NF-Κb = nuclear factor kappa-B, PI3K = phosphatidylinositol 3-kinase, PTX3 = pentatoxin-3, SOD = superoxide dismutase, SuPAR = soluble urokinase-type plasminogen activator receptor, TNF-α = tumor necrosis factor-α
Paper: Exploring novel markers for coronary heart disease associated with systemic lupus erythematosus: A review. Linping Du, et al. Medicine (Baltimore). 2024 Dec 13;103(50). PMC11651451, F2
Pathway figure: Oxidative stress and inflammatory response leading to CHD associated with SLE
